D-maltotetraose + O2 = D-maltotetraono-1,5-lactone + H2O2
Rhea reaction RHEA:59676

Participants:
- D-maltotetraose [α-D-Glcp-(1→4)-α-D-Glcp-(1→4)-α-D-Glcp-(1→4)-D-Glcp]: CHEBI:143180; formula C24H42O21, charge 0; SMILES OC[C@H]1O[C@H](O[C@H]2[C@H](O)[C@@H](O)[C@@H](O[C@H]3[C@H](O)[C@@H](O)[C@@H](O[C@H]4[C@H](O)[C@@H](O)C(O)O[C@@H]4CO)O[C@@H]3CO)O[C@@H]2CO)[C@H](O)[C@@H](O)[C@@H]1O
- O2 [dioxygen]: CHEBI:15379; formula O2, charge 0; SMILES O=O
- D-maltotetraono-1,5-lactone: CHEBI:143185; formula C24H40O21, charge 0; SMILES O=C1O[C@H](CO)[C@@H](O[C@H]2O[C@H](CO)[C@@H](O[C@H]3O[C@H](CO)[C@@H](O[C@H]4O[C@H](CO)[C@@H](O)[C@H](O)[C@H]4O)[C@H](O)[C@H]3O)[C@H](O)[C@H]2O)[C@H](O)[C@H]1O
- H2O2 [hydrogen peroxide]: CHEBI:16240; formula H2O2, charge 0; SMILES OO
Reaction SMILES (left to right): OC[C@H]1O[C@H](O[C@H]2[C@H](O)[C@@H](O)[C@@H](O[C@H]3[C@H](O)[C@@H](O)[C@@H](O[C@H]4[C@H](O)[C@@H](O)C(O)O[C@@H]4CO)O[C@@H]3CO)O[C@@H]2CO)[C@H](O)[C@@H](O)[C@@H]1O.O=O>>O=C1O[C@H](CO)[C@@H](O[C@H]2O[C@H](CO)[C@@H](O[C@H]3O[C@H](CO)[C@@H](O[C@H]4O[C@H](CO)[C@@H](O)[C@H](O)[C@H]4O)[C@H](O)[C@H]3O)[C@H](O)[C@H]2O)[C@H](O)[C@H]1O.[H]OO[H]
Status: approved, chemically balanced.

Literature: PMID:16332885
